# ASK10 regulon

Organism: Saccharomyces cerevisiae S288c
Source: YEASTRACT+
Targets: 117 genes: 0 with DNA binding evidence, 117 with expression evidence, 0 with both
Sign: positive means that the factor raises the gene's expression

Microarray analysis - WT vs TF Deletion (indirect evidence; Reimand 2010, PMID 20385592). Strain BY4741; S288C; R1158. Condition: Standard YPD conditions Dataset ewxtracted from The Longhorn Array Database (LAD). Transcription factor gene deletion. Genes negatively regulated (39):
PHO3, PHO5, PHO89, AGP1, ASF2, CMR1, GPM2, PHM6, YER137C, ECM32, ZRT1, OLE1, VIR1, SMI1, ARN2, TCD1, SPL2, YHR214W-A, PHO12, GLG1, YLR030W, CSF1, TIS11, GAS2, APT1,
MIH1, GCV2, IZH4, GLN4, MCH5, FIT2, FIT3, CSM4, SPO19, VTC3, IRC15, MEP3, ORC4, PHO11

Microarray analysis - WT vs TF Deletion (indirect evidence; Reimand 2010, PMID 20385592). Strain BY4741; S288C; R1158. Condition: Standard YPD conditions Dataset ewxtracted from The Longhorn Array Database (LAD). Transcription factor gene deletion. Genes positively regulated (78):
OPY1, GPX2, ACK1, YDL023C, BMH2, HMO1, YDR209C, PRB1, YFR006W, QCR6, LYS5, LCL3, TRS65, APL6, ERG11, ARG4, PUT2, YCK1, RPN10, UBP7, BAT2, MCR1, YKL136W, YNK1, PHD1,
MLO50, TOS4, CPR6, YLR269C, DCS1, YLR294C, GMC2, PDP3, DAK1, GLO1, YMR027W, MSN2, CSM3, UBX4, HFD1, FDO1, SPT21, HSC82, ERG8, SCS7, DSK2, RFA2, PCL1, NNR1, YNL134C,
YNL108C, YDJ1, LAP2, HEF3, CIT1, SOL1, GRE2, YOL150C, INP54, PRE6, OPI10, STI1, LPL1, CYT1, CDC21, BFR1, HUA2, MUM3, MBF1, FAA1, PRE10, SCP1, HSP82, RGL1, ALD6,
LSP1, ISA2, YIL171W

Systematic name: YGR097W
Product: Ask10p
